Reaction: CO2 (MNXM13) + 2 Ferredoxin (reduced) 2[4Fe-4S] (MNXM96998) = carbon monoxide(1+) (MNXM726638) + 2 Ferredoxin (oxidized) 2[4Fe-4S] (MNXM96997) + H2O (WATER)
Not balanced or not checked.
Compounds:
- CO2 (MNXM13; chebi:16526), CO2, charge 0, SMILES O=C=O
- Ferredoxin (reduced) 2[4Fe-4S] (MNXM96998; biggM:fdred)
- carbon monoxide(1+) (MNXM726638; chebi:58072), CHO, charge 1, SMILES [H]C#[O+]
- Ferredoxin (oxidized) 2[4Fe-4S] (MNXM96997; biggM:fdox)
- H2O (WATER; mnx:WATER), H2O, charge 0, SMILES [H]O[H]

The same reaction in each source database:
- ModelSEED: H2O + CO + 2 ferredoxin (oxidized) 2[4Fe-4S] = CO2 + 3 H+ + 2 ferredoxin (reduced) 2[4Fe-4S]

Names: carbon monoxide dehydrogenase / acetyl-CoA synthase 2; CODH2

Source identifiers: ModelSEED rxn10477
MetaNetX MNXR153224
